A KEGG ortholog group

## Functional classification
* KEGG Orthology (KO) > Brite Hierarchies > Protein families: genetic information processing > Transcription machinery
* Transcription machinery > Eukaryotic type > RNA polymerase II system > Mediator complex > Head

The ortholog described above: mediator of RNA polymerase II transcription subunit 29
KEGG ortholog K15142
Symbol: MED29

## Genes in model organisms
* Homo sapiens (human): MED29
* Mus musculus (house mouse): Med29
* Drosophila melanogaster (fruit fly): ix
* Rattus norvegicus (rat): Med29
* Danio rerio (zebrafish): med29

## References
* Wang Y et al. IXL, a new subunit of the mammalian Mediator complex, functions as a transcriptional suppressor. Biochem Biophys Res Commun 325:1330-8 (2004) doi:10.1016/j.bbrc.2004.10.159
